Caption: Notch signaling pathway during epidermal stratification and hair follicle differentiation. (a) Schematic of canonical Notch signaling. Upon ligand (Jagged or Delta) binding, the Notch transmembrane receptor is cleaved by proteases (ADAM protease and γ-secretase), releasing the Notch intracellular domain (NICD), which can then translocate into the nucleus and associate with the DNA-binding protein RBP-Jk to permit transcription of target genes. (b) Role of Notch1 in skin development. Notch1 is cleaved and generates its active form, NICD1, which controls epidermal stratification and differentiation. Early, NICD1 is present in basal cells but later it is found primarily in suprabasal cells. Loss-of-function studies suggest that Notch1 acts as a tumor suppressor in skin epidermis to restrict proliferation to the basal layer. Notch1 also plays a role in the hair follicle, where it has been demonstrated to play a critical role in the differentiation of the inner root sheath and the hair shaft.
Paper: Epidermal Stem Cells of the Skin. Cédric Blanpain, et al. Annu Rev Cell Dev Biol. ;22:339-373. PMC2405915, F7
Pathway figure: Notch signaling pathway during epidermal stratification and hair follicle differentiation
